Curated chemical-gene interactions, Comparative Toxicogenomics Database
Organism: Homo sapiens

Effects on cell and tissue processes:
- Ascorbic Acid inhibits the reaction [[Hydrogen Peroxide results in increased protein oxidation] which results in increased abundance of the compound], in Fibroblasts, Cells, Cultured (PMID 28285367)
- [Hydrogen Peroxide results in increased protein oxidation] which results in increased abundance of the compound, in Fibroblasts, Cells, Cultured (PMID 28285367)

Compound: dityrosine (MeSH C007543)
